A drug group

Class
this drug group

The drug group described above: Hypolipidemic agent
KEGG drug group DG01946

Members
HMG-CoA reductase inhibitor
D00434  Simvastatin (JP19/USP/INN)  <JP/US>
D00359  Lovastatin (USP/INN)  <US>
DG00353  Pravastatin
D08410  Pravastatin (INN)
D00893  Pravastatin sodium (JP19/USP)  <JP/US>
DG00354  Fluvastatin
D07983  Fluvastatin (INN)
D00892  Fluvastatin sodium (JAN/USP)  <JP/US>
DG00355  Atorvastatin
D07474  Atorvastatin (INN)
D00887  Atorvastatin calcium anhydorous
D02258  Atorvastatin calcium (USP); Atorvastatin calcium hydrate (JP19)  <JP/US>
D11095  Atorvastatin calcium propylene glycol solvate  <US>
DG00356  Cerivastatin
D07661  Cerivastatin (INN)
D00889  Cerivastatin sodium (JAN/USAN)
DG00357  Rosuvastatin
D08492  Rosuvastatin (INN)
D01915  Rosuvastatin calcium (JP19/USP)  <JP/US>
DG01838  Pitavastatin
D01862  Pitavastatin calcium (JAN)  <US>
D10568  Pitavastatin calcium hydrate (JP19)  <JP/US>
D11092  Pitavastatin magnesium  <US>
D03601  Crilvastatin (USAN/INN)
D03643  Dalvastatin (USAN/INN)
D03816  Tenivastatin calcium (USAN)
Bile acid sequestrant
D02690  Cholestyramine resin (USP); Colestyramine (JAN/INN)  <JP/US>
DG00359  Colestipol
C06925  Colestipol
D07771  Colestipol (INN)
D02113  Colestipol hydrochloride (USP)  <US>
DG00360  Colextran
D07744  Colextran (INN)
D07745  Colextran hydrochloride
DG00361  Colesevelam
D07743  Colesevelam (INN)
D03582  Colesevelam hydrochloride (USAN)  <US>
D01934  Colestilan chloride (USAN); Colestilan (INN); Colestimide (JP19)  <JP>
Anti-PCSK9 antibody and siRNA
D10557  Evolocumab (USAN/INN); Evolocumab (genetical recombination) (JAN)  <JP/US>
D10335  Alirocumab (USAN)  <US>
DG03216  Inclisiran
D11931  Inclisiran (USAN/INN)
D12293  Inclisiran sodium (JAN)  <JP/US>
D13095  Lerodalcibep (USAN/INN)  <US>
D10621  Bococizumab (USAN/INN); Bococizumab (genetical recombination) (JAN)
D11398  Frovocimab (USAN/INN)
PPAR alpha agonist
DG01547  Fibrate
DG00358  Clofibrate
D00279  Clofibrate (JP19/USP/INN)  <JP>
D01208  Aluminum clofibrate (JAN/INN)
D07724  Magnesium clofibrate (INN)
D01366  Bezafibrate (JP19/USAN/INN)  <JP>
D00334  Gemfibrozil (JAN/USP/INN)  <US>
DG01548  Fenofibrate
D00565  Fenofibrate (JP19/USP/INN)  <JP/US>
D08890  Choline fenofibrate (USAN/INN)  <US>
D01212  Simfibrate (JAN/INN)
D07186  Ronifibrate (INN)
D03521  Ciprofibrate (USAN/INN)
D07187  Etofibrate (INN)
D07188  Clofibride (INN)
D10711  Pemafibrate (JAN)  <JP>
D01300  Clinofibrate (JP19/INN)
D04411  Halofenate (USAN/INN)
D04736  Lifibrate (USAN/INN)
D04737  Lifibrol (USAN/INN)
D05102  Nafenopin (USAN/INN)
D06102  Theofibrate (USAN); Etofylline clofibrate (INN)
D06133  Tibric acid (USAN/INN)
D06209  Treloxinate (USAN/INN)
D07529  Binifibrate (INN)
D07723  Clofibric acid (INN)
D11579  Fenofibric acid
D01754  Niceritrol (JP19/INN)
D00476  Probucol (JP19/USP/INN)  <JP>
D05255  Omega-3-acid ethyl esters (USP)  <JP/US>
D01966  Ezetimibe (JAN/USP/INN)  <JP/US>
Lomitapide
D09637  Lomitapide (USAN/INN)
D09638  Lomitapide mesylate (USAN); Lomitapide mesilate (JAN)  <JP/US>
D10691  Bempedoic acid (JAN/USAN/INN)  <JP/US>
D10385  Ezetimibe and atorvastatin  <JP>
D08488  Amlodipine besilate and atorvastatin calcium  <JP/US>
D04267  Polyenephosphatidyl choline (JAN)
D01234  Pantethine (JP19)  <JP>
D01530  Tocopherol nicotinate (JP19)  <JP>
D01913  Riboflavin butyrate (JP19)  <JP>
D03343  Dextran sulfate sodium sulfur 5 (JP19); Dextran sulfate sodium sulfur 18 (JP19)
D01291  Nicomol (JP19/INN)
D01892  Icosapent ethyl (USAN); Ethyl icosapentate (JP19)  <JP/US>
D04268  Elastase ES  <JP>
D01221  gamma Oryzanol (JAN)  <JP>
D11520  Ezetimibe and rosuvastatin  <JP>
D12438  Pitavastatin calcium and ezetimibe  <JP>
